A KEGG ortholog group

Reactions catalysed:
  L-Galactose + NAD+ <=> L-Galactono-1,4-lactone + NADH + H+ (R07675)
  L-Fucose + NAD+ <=> L-Fucono-1,5-lactone + NADH + H+ (R08926)

Pathways:
  Fructose and mannose metabolism (map00051)
  Ascorbate and aldarate metabolism (map00053)
  Metabolic pathways (map01100)
  Biosynthesis of secondary metabolites (map01110)
  Microbial metabolism in diverse environments (map01120)

Functional classification:
  Enzymes > 1. Oxidoreductases > 1.1  Acting on the CH-OH group of donors > 1.1.1  With NAD+ or NADP+ as acceptor > 1.1.1.122  this ortholog

Name of this ortholog: D-threo-aldose 1-dehydrogenase
KEGG ortholog K28472
Symbol: HSD17B14
EC: 1.1.1.122

Genes in model organisms:
  Homo sapiens (human): HSD17B14
  Mus musculus (house mouse): Hsd17b14
  Rattus norvegicus (rat): Hsd17b14
  Danio rerio (zebrafish): hsd17b14

Cross-references:
  GO: 0047834

References:
  Witecka A et al. Hydroxysteroid 17-beta dehydrogenase 14 (HSD17B14) is an L-fucose dehydrogenase, the initial enzyme of the L-fucose degradation pathway. J Biol Chem 300:107501 (2024) PMID:38944119
